superpathway of menaquinol-6 biosynthesis

Organisms with evidence: Arabidopsis thaliana, Pseudomonas aeruginosa, Vibrio cholerae, Bacillus subtilis, Escherichia coli str. K-12 substr. MG1655, Yersinia enterocolitica, Catharanthus roseus, Enterococcus faecalis, Synechocystis sp. PCC 6803, Mycobacterium tuberculosis H37Rv, Micrococcus luteus, Campylobacter jejuni, Saccharomyces cerevisiae
Source: MetaCyc
The source copy stores no step order; order and directions below are inferred from shared metabolites.

Identifier: PWY-5850
Synonyms: superpathway of menaquinone-6 biosynthesis
Pathway class: Menaquinol Biosynthesis
Sub-pathways: demethylmenaquinol-6 biosynthesis I; 2-carboxy-1,4-naphthoquinol biosynthesis; hexaprenyl diphosphate biosynthesis; menaquinol-6 biosynthesis
Linked pathways: (2E,6E)-farnesyl diphosphate -> trans, trans-farnesyl diphosphate biosynthesis; chorismate -> chorismate biosynthesis I
Expected taxonomic range: Bacteria
Key reactions: o-succinylbenzoate-CoA ligase

Steps:
1. chorismate <=> isochorismate (EC 5.4.4.2; ISOCHORSYN-RXN)
   enzyme: isochorismate synthase [Arabidopsis thaliana], encoded by ICS1 (At1g74710); located in chloroplast
   enzyme: isochorismate synthase [Pseudomonas aeruginosa], encoded by pchA (PA4231)
   enzyme: vibriobactin-specific isochorismate synthase [Vibrio cholerae], encoded by vibC (VC_0773)
   enzyme: isochorismate synthase [Bacillus subtilis], encoded by menF (BSU30830), dhbC (BSU31990)
   enzyme: isochorismate synthase, gene not recorded; cofactors: Mg2+
   enzyme: isochorismate synthase [Escherichia coli], encoded by entC (b0593); cofactors: Mg2+
   enzyme: isochorismate synthase [Escherichia coli], encoded by menF (b2265); cofactors: Mg2+; inhibited by N-ethylmaleimide, 2-mercaptoethanol, L-dithiothreitol; located in cytosol
   enzyme: isochorismate synthase [Yersinia enterocolitica], encoded by irp9 (Q9X9I8)
   enzyme: isochorismate synthase [Catharanthus roseus], encoded by ICS
2. H+ + isochorismate + 2-oxoglutarate => 2-succinyl-5-enolpyruvoyl-6-hydroxy-3-cyclohexene-1-carboxylate + CO2 (EC 2.2.1.9; 2.5.1.64-RXN)
   enzyme: 2-succinyl-6-hydroxy-2,4-cyclohexadiene-1-carboxylate synthase, gene not recorded (protein PHYLLO [multifunctional])
   enzyme: 2-succinyl-5-enolpyruvyl-6-hydroxy-3-cyclohexene-1-carboxylate synthase [Bacillus subtilis], encoded by menD (BSU30820)
   enzyme: 2-succinyl-5-enolpyruvyl-6-hydroxy-3-cyclohexene-1-carboxylate synthase, gene not recorded; cofactors: thiamine diphosphate, Mn2+
   enzyme: 2-succinyl-5-enolpyruvyl-6-hydroxy-3-cyclohexene-1-carboxylate synthase [Escherichia coli], encoded by menD (b2264); cofactors: thiamine diphosphate, Mg2+, Mn2+; inhibited by tetrahydrothiamine diphosphate
   enzyme: 2-succinyl-5-enolpyruvyl-6-hydroxy-3-cyclohexene-1-carboxylate synthase [Enterococcus faecalis], encoded by menD (EF_0448)
   enzyme: 2-succinyl-5-enolpyruvyl-6-hydroxy-3-cyclohexene-1-carboxylate synthase [Synechocystis sp. PCC 6803], encoded by menD (sll0603)
   enzyme: 2-succinyl-5-enolpyruvyl-6-hydroxy-3-cyclohexene-1-carboxylate synthase [Arabidopsis thaliana], encoded by PHYLLO; located in chloroplast
3. 2-succinyl-5-enolpyruvoyl-6-hydroxy-3-cyclohexene-1-carboxylate => (1R,6R)-6-hydroxy-2-succinylcyclohexa-2,4-diene-1-carboxylate + pyruvate (EC 4.2.99.20; RXN-9310)
   enzyme: (1R,6R)-2-succinyl-6-hydroxy-2,4-cyclohexadiene-1-carboxylate synthase [Escherichia coli], encoded by menH (b2263); located in cytosol
   enzyme: (1R,6R)-2-succinyl-6-hydroxy-2,4-cyclohexadiene-1-carboxylate synthase, gene not recorded (protein PHYLLO [multifunctional])
   enzyme: (1R,6R)-2-succinyl-6-hydroxy-2,4-cyclohexadiene-1-carboxylate synthase [Arabidopsis thaliana], encoded by PHYLLO; located in chloroplast
4. (1R,6R)-6-hydroxy-2-succinylcyclohexa-2,4-diene-1-carboxylate => 2-succinylbenzoate + H2O (EC 4.2.1.113; O-SUCCINYLBENZOATE-COA-SYN-RXN)
   enzyme: o-succinylbenzoate synthase, gene not recorded (protein PHYLLO [multifunctional])
   enzyme: o-succinylbenzoate synthase [Escherichia coli], encoded by menC (b2261); cofactors: Mg2+; located in cytosol
   enzyme: O-succinylbenzoate synthase, gene not recorded; cofactors: thiamine diphosphate, Mn2+
   enzyme: o-succinylbenzoate synthase [Bacillus subtilis], encoded by menC (BSU30780)
   enzyme: o-succinylbenzoate synthase [Arabidopsis thaliana], encoded by PHYLLO; located in chloroplast
5. 2-succinylbenzoate + coenzyme A + ATP => 4-(2'-carboxyphenyl)-4-oxobutyryl-CoA + AMP + diphosphate (EC 6.2.1.26; O-SUCCINYLBENZOATE-COA-LIG-RXN)
   enzyme: 2-succinylbenzoate--CoA ligase [Enterococcus faecalis], encoded by menE (EF_0446)
   enzyme: o-succinylbenzoate--CoA ligase [Synechocystis sp. PCC 6803], encoded by menE (Q55182)
   enzyme: 2-succinylbenzoate--CoA ligase [Bacillus subtilis], encoded by menE (BSU30790)
   enzyme: o-succinylbenzoate—CoA ligase [Escherichia coli], encoded by menE (b2260); cofactors: Mg2+; inhibited by Fe2+, Hg2+, diethylpyrocarbonate; located in cytosol
6. H+ + 4-(2'-carboxyphenyl)-4-oxobutyryl-CoA => 1,4-dihydroxy-2-naphthoyl-CoA + H2O (EC 4.1.3.36; NAPHTHOATE-SYN-RXN)
   enzyme: naphthoyl-CoA synthase [Bacillus subtilis], encoded by menB (BSU30800)
   enzyme: 1,4-dihydroxy-2-naphthoyl-CoA synthase [Escherichia coli], encoded by menB (b2262); cofactors: hydrogencarbonate; inhibited by 1,4-dihydroxy-2-naphthoyl-CoA (competitive), nitrate (competitive); located in cytosol
   enzyme: naphthoyl-CoA synthase [Synechocystis sp. PCC 6803], encoded by menB (P73495)
   enzyme: naphthoyl-CoA synthase [Mycobacterium tuberculosis], encoded by menB (Rv0548c)
7. 1,4-dihydroxy-2-naphthoyl-CoA + H2O => H+ + 1,4-dihydroxy-2-naphthoate + coenzyme A (EC 3.1.2.28; RXN-9311)
   enzyme: 1,4-dihydroxy-2-naphthoyl-CoA thioesterase, gene not recorded (protein DHNA-CoA thioesterase)
   enzyme: 1,4-dihydroxy-2-naphthoyl-CoA thiolesterase, gene not recorded (protein PHYLLO [multifunctional])
   enzyme: 1,4-dihydroxy-2-naphthoyl-CoA hydrolase [Synechocystis sp. PCC 6803], encoded by slr0204
   enzyme: 1,4-dihydroxy-2-naphthoyl-CoA thioesterase [Arabidopsis thaliana], encoded by DHNAT2 (At5g48950); located in peroxisome
   enzyme: 1,4-dihydroxy-2-naphthoyl-CoA hydrolase [Escherichia coli], encoded by menI (b1686); located in cytosol
   enzyme: 1,4-dihydroxy-2-naphthoyl-CoA hydrolase [Arabidopsis thaliana], encoded by DHNAT1; located in peroxisome
   enzyme: 1,4-dihydroxy-2-naphthoyl-CoA hydrolase [Arabidopsis thaliana], encoded by PHYLLO; located in chloroplast
8. (2E,6E)-farnesyl diphosphate + 3 isopentenyl diphosphate => all-trans-hexaprenyl diphosphate + 3 diphosphate (EC 2.5.1.83; TRANS-PENTAPRENYLTRANSFERASE-RXN)
   enzyme: hexaprenyl diphosphate synthase [Micrococcus luteus], encoded by hexs-a (O66127) + hexs-b (O66129)
   enzyme: hexaprenyl-diphosphate synthase [Campylobacter jejuni], encoded by Cj0541 (Q0PAX5)
   enzyme: hexaprenyl diphosphate synthase [Saccharomyces cerevisiae], encoded by COQ1 (YBR003W); located in mitochondrial inner membrane
9. H+ + all-trans-hexaprenyl diphosphate + 1,4-dihydroxy-2-naphthoate => demethylmenaquinol-6 + diphosphate + CO2 (EC 2.5.1.74; RXN-9217)
   no enzyme is linked to this step in the database
   follows step 7
10. S-adenosyl-L-methionine + demethylmenaquinol-6 => menaquinol-6 + S-adenosyl-L-homocysteine + H+ (EC 2.1.1.163; RXN-9220)
   enzyme: S-adenosyl-L-methione--menaquinol methyltransferase [Micrococcus luteus], encoded by ubiE (O66128)

Genes (23): ICS1, pchA, vibC, menF, entC, dhbC, irp9, ICS, menD, PHYLLO, menH, menC, menE, menB, slr0204, DHNAT2, menI, DHNAT1, hexs-a, hexs-b, Cj0541, COQ1, ubiE
